# Tat-targeted selenate reductase subunit YnfF
KEGG ortholog K07310
Symbol: ynfF
EC: 1.97.1.9

Reactions catalysed
Selenite + H2O + Ferricytochrome c <=> Selenate + Ferrocytochrome c (R07229)

Pathways
Selenocompound metabolism (map00450)

Functional classification
KEGG Orthology (KO) > Brite Hierarchies > Protein families: signaling and cellular processes > Transporters
Enzymes > 1. Oxidoreductases > 1.97  Other oxidoreductases > 1.97.1  Sole sub-subclass for oxidoreductases that do not belong in the other subclasses > 1.97.1.9  selenate reductase (cytochrome c)
Transporters > Other transporters > Transmembrane electron carriers

Genes in model organisms
Escherichia coli K-12 MG1655: ynfF

Cross-references
COG: COG0243
GO: 0033797
TC: 5.A.3.3.1

References
Lubitz SP and Weiner JH. The Escherichia coli ynfEFGHI operon encodes polypeptides which are paralogues of dimethyl sulfoxide reductase (DmsABC). Arch Biochem Biophys 418:205-16 (2003) doi:10.1016/j.abb.2003.08.008
Guymer D et al. A genetic analysis of in vivo selenate reduction by Salmonella enterica serovar Typhimurium LT2 and Escherichia coli K12. Arch Microbiol 191:519-28 (2009) doi:10.1007/s00203-009-0478-7
